superpathway of aflatoxin biosynthesis

Source: MetaCyc pathway diagram

Processes:
1. 5 H+ + 7 malonyl-CoA + a hexanoyl-[acp] => norsolorinate anthrone + acyl-carrier protein + 7 coenzyme A + 7 CO2 + 2 H2O
   catalysed by: AflC
2. O2 + norsolorinate anthrone => norsolorinate + H2O
   catalysed by: HypC
3. norsolorinate + NADPH + H+ <=> NADP+ + (1'S)-averantin
   catalysed by: AflD
4. NADPH + H+ + (1'S)-averantin + O2 => NADP+ + (1'S,5'R)-hydroxyaverantin + H2O
   catalysed by: AvnA
5. (1'S,5'R)-hydroxyaverantin + NAD+ => NADH + H+ + 5'-oxoaverantin
   catalysed by: AdhA
6. (1'S)-averantin + H+ + O2 + NADPH => (1'S,5'S)-hydroxyaverantin + NADP+ + H2O
   catalysed by: AvnA
7. (1'S,5'S)-hydroxyaverantin + NAD+ => 5'-oxoaverantin + H+ + NADH
   catalysed by: AdhA
8. H+ + 5'-oxoaverantin => (1'S,5'S)-averufin + H2O
   catalysed by: 5'-oxoaverantin cyclase
9. NADPH + H+ + O2 + (1'S,5'S)-averufin => NADP+ + hydroxyversicolorone + H2O
   catalysed by: CypX
10. H+ + hydroxyversicolorone + O2 + NADPH => versiconal hemiacetal acetate + H2O + NADP+
   catalysed by: MoxY
11. H2O + versiconal hemiacetal acetate => H+ + versiconal + acetate
   catalysed by: EstA (inhibited by dichlorvos)
12. versiconal => versicolorin B + H2O
   catalysed by: Vbs (inhibited by versicolorin B)
13. versicolorin B + NADP+ => versicolorin A + H+ + NADPH
   catalysed by: VerB
14. versicolorin A => 6-demethylsterigmatocystin
15. 6-demethylsterigmatocystin + SAM => H+ + SAH + sterigmatocystin
   catalysed by: DmtA (inhibited by N-ethylmaleimide)
16. sterigmatocystin + SAM => H+ + 8-O-methylsterigmatocystin + SAH
   catalysed by: OmtA (inhibited by Zn2+, iodoacetamide, SAH, N-ethylmaleimide, Hg2+, mercuriphenyl acetate, Cu2+, Fe2+)
17. 2 H+ + 2 O2 + 2 NADPH + 8-O-methylsterigmatocystin => MeOH + aflatoxin B1 + 2 NADP+ + CO2 + H2O
   catalysed by: OrdA
18. 8-O-methylsterigmatocystin => aflatoxin G1
19. versicolorin B => dihydrodemethylsterigmatocystin
20. SAM + dihydrodemethylsterigmatocystin => SAH + H+ + dihydrosterigmatocystin
   catalysed by: DmtA
21. dihydrosterigmatocystin + SAM => H+ + SAH + 8-O-methyldihydrosterigmatocystin
   catalysed by: OmtA
22. 2 NADPH + 2 O2 + 2 H+ + 8-O-methyldihydrosterigmatocystin => aflatoxin B2 + 2 NADP+ + CO2 + H2O + MeOH
   catalysed by: OrdA
23. 8-O-methyldihydrosterigmatocystin => aflatoxin G2
24. versiconal hemiacetal acetate + NADPH => versiconol acetate + NADP+
   catalysed by: versiconal hemiacetal acetate reductase
25. hydroxyversicolorone + NADPH => versicolorone + NADP+
   catalysed by: versiconal hemiacetal acetate reductase
26. NADPH + H+ + versicolorone + O2 => NADP+ + H2O + versiconol acetate
   catalysed by: MoxY
27. H2O + versiconol acetate => versiconol + acetate
   catalysed by: EstA (inhibited by dichlorvos)
28. versiconal + NADPH + H+ => versiconol + NADP+
   catalysed by: versiconal hemiacetal acetate reductase

Identifier: PWY-5961
